Complex: RPS4-RRS1, immune response complex
Organism: Arabidopsis thaliana
Complex Portal accession: CPX-26785
Assembly: Heterodimer

Immune receptor complex that mediates effector-triggered immunity (ETI). In the absence of pathogen effectors, RRS1 represses RPS4 activity. Recognition of specific bacterial type III-secreted effectors, induces conformational changes and/or effector-dependent modification of RRS1 that relieves the repression and activates RPS4 signalling. Activation of the RPS4-RRS1 complex triggers TIR domain-dependent downstream signalling, leading to EDS1 (Q9SU72) dependent transcriptional reprogramming, hypersensitive response-associated cell death, and restriction of pathogen growth.

Properties: RRS1's C-terminal WRKY (1202-1270) DNA-binding domain (IPR003657), associates constitutively with RPS4 to form a pre-activation complex. Effector recognition triggers conformational changes, nucleotide exchange, and TIR domain-mediated oligomerization. Activated TIR domains assemble higher-order signalling complexes that recruit EDS1 to generate immune responses.

Gene Ontology: DNA-binding transcription factor activity (GO:0003700); defense response to bacterium (GO:0042742); nucleotide-binding leucine-rich repeat receptor complex (GO:7770053); TIR domain binding (GO:0070976); innate immune response-activating signaling pathway (GO:0002758)

Components:
RRS1 (Disease resistance protein RRS1, UniProt P0DKH5), 1 copy
RPS4 (Disease resistance protein RPS4, UniProt Q9XGM3), 1 copy

EC: 3.2.2.6
Rhea reactions: RHEA:16301
PDB structures: 4C6T
Evidence: physical interaction evidence used in manual assertion (ECO:0000353); intact:EBI-16103131
References: PMID 24744375, PMID 28475615, PMID 32234500, PMID 24146667